Enkephalin, D-Penicillamine (2,5)-
Homo sapiens, Comparative Toxicogenomics Database, MeSH D020881

Enkephalin, D-Penicillamine (2,5)- analog binds to protein:
- OPRD1 (PMID 21866885)

Interactions in context:
- 7-hydroxymitragynine affects the reaction [Enkephalin, D-Penicillamine (2,5)- binds to and results in increased activity of OPRD1 protein] (PMID 27192616)
- Buprenorphine inhibits the reaction [Enkephalin, D-Penicillamine (2,5)- analog binds to OPRD1 protein] (PMID 21866885)
- Enkephalin, D-Penicillamine (2,5)- binds to and results in increased activity of OPRD1 protein (PMID 27192616)
